Reaction: NADH + H(+) + theophylline + O2 = formaldehyde + 3-methylxanthine + NAD(+) + H2O
Mass and charge balanced.
Compounds:
- NADH (MNXM10; chebi:57945), C21H27N7O14P2, charge -2, SMILES NC(=O)C1=CN([C@@H]2O[C@H](COP(=O)([O-])OP(=O)([O-])OC[C@H]3O[C@@H](N4C=NC5=C4N=CN=C5N)[C@H](O)[C@@H]3O)[C@@H](O)[C@H]2O)C=CC1
- H(+) (MNXM1; mnx:PROTON), H, charge 1, SMILES [H+]
- theophylline (MNXM2291; chebi:28177), C7H8N4O2, charge 0, SMILES CN1C(=O)C2=C(N=CN2)N(C)C1=O
- O2 (MNXM735438; chebi:15379), O2, charge 0, SMILES O=O
- formaldehyde (MNXM1364673; chebi:16842), CH2O, charge 0, SMILES [H]C([H])=O
- 3-methylxanthine (MNXM1890; chebi:62208), C6H6N4O2, charge 0, SMILES CN1C(=O)NC(=O)C2=C1N=CN2
- NAD(+) (MNXM8; chebi:57540), C21H26N7O14P2, charge -1, SMILES NC(=O)C1=CC=C[N+]([C@@H]2O[C@H](COP(=O)([O-])OP(=O)([O-])OC[C@H]3O[C@@H](N4C=NC5=C4N=CN=C5N)[C@H](O)[C@@H]3O)[C@@H](O)[C@H]2O)=C1
- H2O (WATER; mnx:WATER), H2O, charge 0, SMILES [H]O[H]

The same reaction in each source database:
- KEGG: Theophylline + NADH + H+ + Oxygen <=> 3-Methylxanthine + NAD+ + Formaldehyde + H2O
- Rhea: theophylline + NADH + O2 + H(+) = 3-methylxanthine + formaldehyde + NAD(+) + H2O
- ModelSEED: NADH + O2 + H+ + Theophylline = H2O + NAD + Formaldehyde + 3-Methylxanthine
- VMH: O2 + h + Nicotinamide adenine dinucleotide - reduced + 1,3-Dimethylxanthine => Water + Nicotinamide adenine dinucleotide + formaldehyde + 3-Methylxanthine

Names: theophylline:oxygen oxidoreductase (N1-demethylating); R07973; theophylline N3-demethylase; methylxanthine N(1)-demethylase
EC numbers: 1.13.12.-; 1.14.13.178 (methylxanthine N(1)-demethylase)
Source identifiers: KEGG R07973, Rhea 36279, ModelSEED rxn07763, VMH TPHLNOR
MetaNetX MNXR111556
